MNXR205170: reaction in the MetaNetX namespace

Reaction: (4R)-hydroxysphinganine + Fatty-Acid-Ld-Sm-Pool = Phytoceramide-Pool + H2O
Not balanced or not checked.
Compounds:
- (4R)-hydroxysphinganine (MNXM1104918; chebi:64124), C18H40NO3, charge 1, SMILES CCCCCCCCCCCCCC[C@@H](O)[C@@H](O)[C@@H]([NH3+])CO
- Fatty-Acid-Ld-Sm-Pool (MNXM1563679; vmhM:HC02070), CHO2*, charge 0, SMILES [*]C(=O)O
- Phytoceramide-Pool (MNXM1563832; vmhM:M02748), C19H38NO4*, charge 0, SMILES [*]C(=O)N[C@@H](CO)[C@H](O)[C@H](O)CCCCCCCCCCCCCC
- H2O (WATER; mnx:WATER), H2O, charge 0, SMILES [H]O[H]

The same reaction in each source database:
- VMH HMR_0716: Water + h + Phytoceramide-Pool => Fatty-Acid-Ld-Sm-Pool + Phytosphingosine
